rbp4l, retinol binding protein 4, like (Danio rerio)

Lipid-related gene in the LIPID MAPS Proteome Database (LMP011596). Gene ID 335651. UniProt Q6PC07.

Synonyms: zgc:73163; wu:fk53a11
GO function: retinoid binding (IEA); small molecule binding (IEA); transporter activity (IEA)
GO process: retina development in camera-type eye (IMP)
GO component: extracellular region (IEA)
Domains: Calycin; Calycin-like; Lipocalin; Lipocalin, ApoD type; Lipocalin/cytosolic fatty-acid binding domain; Retinol binding protein/Purpurin